P(1),P(6)-bis(5'-adenosyl) hexaphosphate + H2O = adenosine 5'-tetraphosphate + ADP + 2 H(+)
Rhea reaction RHEA:51724

Participants:
- P(1),P(6)-bis(5'-adenosyl) hexaphosphate [P1,P6-bis(5'-adenosyl)hexaphosphate(6−)]: CHEBI:63740; formula C20H24N10O25P6, charge -6; SMILES Nc1ncnc2c1ncn2[C@@H]1O[C@H](COP(=O)([O-])OP(=O)([O-])OP(=O)([O-])OP(=O)([O-])OP(=O)([O-])OP(=O)([O-])OC[C@H]2O[C@@H](n3cnc4c(N)ncnc43)[C@H](O)[C@@H]2O)[C@@H](O)[C@H]1O
- H2O [water]: CHEBI:15377; formula H2O, charge 0; SMILES O
- adenosine 5'-tetraphosphate [adenosine 5'-tetraphosphate(5−)]: CHEBI:58450; formula C10H12N5O16P4, charge -5; SMILES Nc1ncnc2c1ncn2[C@@H]1O[C@H](COP(=O)([O-])OP(=O)([O-])OP(=O)([O-])OP(=O)([O-])[O-])[C@@H](O)[C@H]1O
- ADP [ADP(3−)]: CHEBI:456216; formula C10H12N5O10P2, charge -3; SMILES Nc1ncnc2c1ncn2[C@@H]1O[C@H](COP(=O)([O-])OP(=O)([O-])[O-])[C@@H](O)[C@H]1O
- 2 x H(+) [hydron]: CHEBI:15378; formula H, charge 1; SMILES [H+]
Reaction SMILES (left to right): NC1=NC=NC2=C1N=CN2[C@@H]1O[C@H](COP(=O)([O-])OP(=O)([O-])OP(=O)([O-])OP(=O)([O-])OP(=O)([O-])OP(=O)([O-])OC[C@H]2O[C@@H](N3/C=N\C4=C(N)N=CN=C43)[C@H](O)[C@@H]2O)[C@@H](O)[C@H]1O.[H]O[H]>>NC1=NC=NC2=C1N=CN2[C@@H]1O[C@H](COP(=O)([O-])OP(=O)([O-])OP(=O)([O-])OP(=O)([O-])[O-])[C@@H](O)[C@H]1O.NC1=NC=NC2=C1N=CN2[C@@H]1O[C@H](COP(=O)([O-])OP(=O)([O-])[O-])[C@@H](O)[C@H]1O.[H+].[H+]
Status: approved, chemically balanced.
Cross-references: Reactome R-HSA-6810472.3

Enzymes curated in Swiss-Prot (1 proteins, 1 organisms):
- Schizosaccharomyces pombe (strain 972 / ATCC 24843) (Fission yeast): aps1, Diphosphoinositol polyphosphate phosphohydrolase aps1 (Q09790; experimental; PMID:10090752)

Literature: PMID:10090752
